RHEA:67832: N(6)-methyl-L-lysyl(27)-[histone H3] + 2-oxoglutarate + O2 = L-lysyl(27)-[histone H3] + formaldehyde + succinate + CO2

Left side:
- N(6)-methyl-L-lysyl(27)-[histone H3]: GENERIC:15544; reactive part N(6)-methyl-L-lysine residue (CHEBI:61929, position 27)
- 2-oxoglutarate [2-oxoglutarate(2−)]: CHEBI:16810; formula C5H4O5, charge -2; SMILES O=C([O-])CCC(=O)C(=O)[O-]
- O2 [dioxygen]: CHEBI:15379; formula O2, charge 0; SMILES O=O
Right side:
- L-lysyl(27)-[histone H3]: GENERIC:15548; reactive part L-lysine residue (CHEBI:29969, position 27)
- formaldehyde: CHEBI:16842; formula CH2O, charge 0; SMILES C=O
- succinate [succinate(2−)]: CHEBI:30031; formula C4H4O4, charge -2; SMILES O=C([O-])CCC(=O)[O-]
- CO2 [carbon dioxide]: CHEBI:16526; formula CO2, charge 0; SMILES O=C=O
Reaction SMILES (left to right): *N[C@@H](CCCC[NH2+]C)C(*)=O.O=C([O-])CCC(=O)C(=O)[O-].O=O>>*N[C@@H](CCCC[NH3+])C(*)=O.[H]C([H])=O.O=C([O-])CCC(=O)[O-].O=C=O
Status: approved, chemically balanced.
Cross-references: MetaCyc RXN-20636
Comment: RHEA:67832 part of RHEA:67800

Literature: PMID:20023638
